Pathway figure: Targeting inflammasome-dependent mechanisms as an emerging pharmacological approach for osteoarthritis therapy
Paper: Targeting inflammasome-dependent mechanisms as an emerging pharmacological approach for osteoarthritis therapy. Sergio Ramirez-Perez, et al. iScience. 2022 Dec 22;25(12):105548. PMC9708800, F4
Candidate Homo sapiens genes, from OCR of the figure and alias matching: SIRT1, IL1B, NLRP3, SNHG7, MYD88, IRAK1, IRAK4, TRAF6, CASP1, IL18, GSDMD, USP7, NOX4
Candidate Mus musculus genes, from OCR of the figure and alias matching: Sirt1, Nlrp3, Snhg7, Myd88, Irak1, Irak4, Traf6, Casp1, Il18, Gsdmd, Usp7, Nox4

Caption: Mechanisms of NLRP3 activation in OA chondrocytesChondrocytes have become active players driving NLRP3 inflammasome-dependent mechanisms. Stimulation of these cells with LPS or calcium-containing crystals, which are critical activators of the NF-κB signaling pathway favors the transcription of NLRP3, ASC, CASP1, IL1B, and IL18. Moreover, IL-1β can also activate several pathogenic processes, for instance, NF-κB activation and overexpression of miRNAs that function as activators of NLRP3. The miR-30b-3p directly induces the activation of NLRP3 and binds to SIRT1 mRNA, which is involved in chondrocyte apoptosis induction. The miR-244-5p act by blocking the inhibitory effect of the long-non-coding RNA SNHG7, an inhibitor of NLRP3. Adenosine is another NLRP3 inductor after binding with A2AR, A2BR, and A3R. Similarly, ATP can activate the NLRP3 inflammasome by interacting with P2X7R and P2X4R. Complex mechanisms have also been described for NLRP3 activation, i.e., the stimulation of chondrocytes with H2O2 caused upregulation of USP7. USP7 is a ubiquitin protease capable of deubiquitinating NOX4, thus, preventing NOX4 proteasomal degradation. NOX4 promotes the release of ROS, a process that leads to oxidative stress and converges in NLRP3 activation. An additional mechanism for NLRP3 activation is mediated by the upregulation of Ctbp in cartilage from OA patients, where Ctbp proteins act as transcriptional co-activators of the AP1 transcription factor. The active complex Ctbp-p300-AP1 specifically binds to the promoter region of the NLRP3 gene promoting its transcription in OA chondrocytes. On the other hand, NRF2 functions as a transcriptional repressor of NLRP3 and NF-κB in an HO-1-dependent mechanism; however, in OA several molecules such as AGEs inhibit the effect of NRF2 and contribute to the promotion and maintenance of the inflammatory process. Abbreviations: IL-1β, Interleukin-1 beta; IL-1R, Interleukin-1 receptor; LPS, Lipopolysaccharide; TLR, Toll-like receptors; CPPD, Calcium pyrophosphatase dihydrate; ATP, Adenosine triphosphate; NLRP3, NLR family pyrin domain containing 3; A2AR, Adenosine A2A receptor; A2BR, Adenosine A2B receptor; A3R, Adenosine A3 receptor; P2X7R, P2X purinoceptor 7; P2X4R, P2X purinoceptor 4; USP7, Ubiquitin specific protease 7; NOX4, NADPH oxidase 4; MyD88, Myeloid differentiation primary response 88; IRAK1/4, Interleukin 1 receptor-associated kinase 1/4; TRAF6, TNF receptor-associated factor 6; SIRT, Sirtuin 1; FoxO3a, Forkhead box class O 3a; NF-κB, Nuclear factor kappa-light-chain-enhancer of activated B cells; CASP1, Caspase-1; ASC, Apoptosis-associated speck-like protein containing a CARD; GSDMD, Gasdermin D; ROS, Reactive oxygen species; AGEs, Advanced glycation end products; Ctbp, C-terminal-binding proteins; p300, E1A binding protein p300; AP1, Activator protein 1 complex; NRF2, Nuclear factor erythroid 2–related factor 2; HO-1, Heme oxygenase-1.
